Representation of epidermal human cell infection by SARS-CoV-2 and antiviral mechanisms
Type I Interferons in SARS-CoV-2 Cutaneous Infection: Is There a Role in Antiviral Defense?. Tatiana Mina Yendo, et al. Int J Mol Sci. 2025 Jul;26(13). PMC12249743, F5

Representation of epidermal human cell infection by SARS-CoV-2 and antiviral mechanisms. TMPRSS2 cleaves the viral S protein into S1 and S2 subunits. The S1 protein binds to ACE2 and S2 promotes the fusion of viral and cellular membranes, allowing the internalization of the virus. Viral RNA binds to TLR7, resulting in the activation of TBK1 and IRF, which are translocated to the cell nucleus, resulting in the gene transcription of type I IFN (α, β, and λ). Cellular infection by the virus and the inflammatory milieu can lead to DNA damage, mitochondrial stress, and cell death, resulting in the generation of cytosolic DNA. These pathogenic DNAs bind to cGAS, which activates the STING signaling pathway, resulting in the transcription of type I IFN genes. Type I IFNs bind to cellular receptors, activating the JAK-STAT intracellular pathway that results in the translocation of IRF to the nucleus and the transcription of ISGs. Image provided by Servier Medical Art (https://smart.servier.com/), accessed on 20 May 2025, licensed under CC BY 4.0 (https://creativecommons.org/licenses/by/4.0/), accessed on 20 May 2025

Text mining of the figure suggests these Homo sapiens genes: STAT2, TBK1, ACE, CGAS
